Pathway figure: Greatwall–Endosulfine–PP2A-B55 pathway connects TORC1 with the activity of the SBF repressor Whi5
Paper: Coupling TOR to the Cell Cycle by the Greatwall–Endosulfine–PP2A-B55 Pathway. Livia Pérez-Hidalgo, et al. Biomolecules. 2017 Sep;7(3):59. PMC5618240, F3

Caption: The Greatwall–Endosulfine–PP2A-B55 pathway connects TORC1 with the activity of the SBF repressor Whi5. In poor nutrients or in a medium with low CDK ctivity, activation of the Rim15–Igo1/2 pathway and subsequent inhibition of PP2A-B55 is required for the phosphorylation of Whi5 by Cdk1–Cln3 to initiate activation of SBF. Later in G1, expression of Cln1 and Cln2 by SBF, together with Cln3, leads to complete phosphorylation and inhibition of Whi5, and permits full activation of SBF. START: cell cycle transition in G1 where cells commit themselves to one round of cell division. SBF: SCB (Swi4/6 cell cycle box)-binding factor.
